Relations of Homo sapiens CLIP4 in Comparative Toxicogenomics Database, through Pathway Commons
Gene-to-gene relations here were derived automatically, often by joining two papers through a shared chemical. They need not mean that one gene acts on the other.

CLIP4 has its expression controlled by NOG [PMID 27188386]; TGFB1 [PMID 30165855].
CLIP4 is affected by (+)-catechin [PMID 24763279]; 17beta-estradiol [PMID 22574217, 30165855]; 2,2',4,4'-Tetrabromodiphenyl ether [PMID 19095052]; CGP 52608 [PMID 28238834]; Copper [PMID 20971185]; N(alpha)-methyl-L-tryptophan [PMID 31054353]; Resveratrol [PMID 23557933]; Silver [PMID 26014281]; acrolein [PMID 32699268]; aflatoxin B1 [PMID 27153756]; all-trans-retinoic acid [PMID 21934132, 33167477]; alpha-pinene [PMID 32699268]; benzo[a]pyrene [PMID 22316170, 27901495]; benzo[a]pyrene diol epoxide I [PMID 19150397]; bisphenol A [PMID 29275510, 33670352]; bortezomib [PMID 20977926]; butanal [PMID 26079696]; cadmium atom [PMID 21172416, 35301059]; cadmium dichloride [PMID 25596134]; calcitriol [PMID 16002434, 21592394]; carbamazepine [PMID 25979313]; chloroacetaldehyde [PMID 25596134]; cidofovir anhydrous [PMID 25596134]; cisplatin [PMID 25596134]; clodronic acid [PMID 25596134].
CLIP4 is affected by copper(II) sulfate [PMID 19549813]; cyclosporin A [PMID 20106945, 25562108, 25596134]; diquat [PMID 21172416]; diuron [PMID 35967413]; dorsomorphin [PMID 27188386]; entinostat [PMID 26272509, 27188386]; ethyl methanesulfonate [PMID 23649840]; lead(0) [PMID 28903495]; methyl methanesulfonate [PMID 23649840]; methylmercury chloride [PMID 28001369]; naphthoquinone [PMID 23811387]; ozone [PMID 32699268]; paracetamol [PMID 26690555]; perfluorononanoic acid [PMID 32588087]; phenylmercury acetate [PMID 26272509, 27188386]; sodium arsenite [PMID 24516582, 29301061, 34032870]; testosterone [PMID 21592394]; tris(2-butoxyethyl) phosphate [PMID 29024780]; valproic acid [PMID 29154799]; volatile organic compound [PMID 32699268].
CLIP4 is in a complex with RORA.